# (GalNAc)1 (GlcNAc)3 (Man)3
KEGG glycan G05727

## Properties
* Mass: 1317.2
* Composition: (GalNAc)1 (GlcNAc)3 (Man)3

## Cross-references
* CCSD
* GlyTouCan: G04048YA
* JCGGDB: JCGG-STR011875
